TGFA: innate immunity interactions
Curated in InnateDB. Organism: Homo sapiens.

TGFA physically interacts with SNTA1 (physical interaction). peptide array, PMID 15123239; unspecified method, PMID 15123239